Automatic matches of the figure's words to Homo sapiens gene names (unchecked): PIK3R5, AKT2, PIK3R4, IRF6, PIK3R6, PIK3CB, PIK3CD, PIK3CA, TLR4, PIK3CG, AKT3, PIK3R3, AKT1

Caption: Inhibitory effects of BMS-345541 or/and wortmannin on LPS-induced NF-κB/PI-3K and apoptosis in primary human chondrocytes in vitro. Lipopolysaccharides (LPS)-induced disruption of cartilage may be induced through LPS complex formation with collagen II fibrils and through LPS/Toll-like receptor 4 (TLR4) association. Anti-collagen type II significantly reduced these procollagen-endotoxin complexes. Functional association with TLR4 leads to activation of intracellular downstream signaling pathway NF-κB, nuclear factor-κB (NF-κB)/PI-3K, phosphatidylinositol 3-kinase (PI-3K) inducing upregulation of matrix-degrading enzymes, inflammation and apoptosis. Culturing with specific inhibitors wortmannin (for PI-3K/AKT) and BMS-345541 (for IκB kinases (IKKs)) suppresses LPS-induced inflammatory response indicating the potential for new medical approaches.
Paper: Bacterial lipopolysaccharides form procollagen-endotoxin complexes that trigger cartilage inflammation and degeneration: implications for the development of rheumatoid arthritis. Wolfgang Lorenz, et al. Arthritis Res Ther. 2013;15(5):R111-R111. PMC3978890, F9
Pathway figure: Inhibitory effects of BMS-345541 or/and wortmannin on LPS-induced NFKB/PI-3K and apoptosis in primary human chondrocytes in vitro
